Pathway figure: GHS-R1a agonists and antagonists
Paper: Ghrelin signaling: GOAT and GHS-R1a take a LEAP in complexity. Alfonso Abizaid, et al. Trends Endocrinol Metab. ;31(2):107-117. PMC7299083, Figure 3
Possible Homo sapiens genes, matched automatically to the figure's text: ACY1, PLCG1, PLCG2

Caption: The activation of GHS-R1a can be blocked by a number of compounds that act as antagonists in the presence of ghrelin. One such molecule is JMV2959, a commonly used compound that blocks ghrelin induced GHS-R1a signaling. This compound, however, acts as a partial agonist in the absence of ghrelin and can activate Gαq signaling through GHS-R1a. At the same time, JMV2959-induced activation prevents GHS-R1a internalization provoked by the activation of the β-arrestin pathway, potentially preventing GHS-R1a desensitization.
